GR 73632
Gerbillinae, Comparative Toxicogenomics Database, MeSH C068032

Effects on cell and tissue processes:
- GR 73632 affects social behavior, in Foot (PMID 20018493)
- LY686017 inhibits the reaction [GR 73632 affects social behavior], in Foot (PMID 20018493)
